Text mining of the figure suggests these Homo sapiens genes: MPV17, TWNK, PPBP, CDK1, CCL2, IL10, FANCI, MT-TK, MT-TF, PIK3C2A, KDR, ALB, CAT, KIT, TYMP, EPO, MT-CO2, MT-TS2, F10, CD38, POLG, CYP3A4, SELE, SYK, MTOR, AURKA, NAAA, JAK2, IL6, IDO1, P2RX7, ACHE, ERBB2, EGFR, CDK2, MT-CO3, MT-ND6, CASP1, PLAT, PIK3CA, MT-CYB, ALOX5, CNR2

Caption: Drug-target-pathway network for linezolid-induced thrombocytopenia.
Paper: Identifying and Targeting Prediction of the PI3K-AKT Signaling Pathway in Drug-Induced Thrombocytopenia in Infected Patients Receiving Linezolid Therapy: A Network Pharmacology-Based Analysis. Jiao Xie, et al. J Healthc Eng. 2022;2022:2282351. PMC9588367, F8
Pathway figure: Identifying and Targeting Prediction of the PI3K-AKT Signaling Pathway in Drug-Induced Thrombocytopenia in Infected Patients Receiving Linezolid Therapy: A Network Pharmacology-Based Analysis
